Reaction: cutin hydrolase
KEGG reaction R05793

[Equation]
Cutin + H2O <=> Cutin monomer

[Compounds]
H2O (C00001, H2O)
Cutin (C07299)
Cutin monomer (C07300)

[Enzymes]
cutinase (EC 3.1.1.74)
